Candidate Homo sapiens genes, from OCR of the figure and alias matching: CPT1A, C2, SRC

Caption: Core metabolic pathways for T cell survival, activation, differentiation, and function. Glucose is metabolized to pyruvate through the glycolysis pathway, a process controlled by many positive and negative factors. Pyruvate is converted to lactate and exported from the cell or transported into the mitochondria to feed into the TCA cycle. The TCA cycle reduces NAD+ to NADH, which is in turn oxidized by complexes of the electron transport chain. The transferred electrons are used to generate a proton gradient across the mitochondrial inner membrane. Complex V uses the proton-motive force of this gradient to generate ATP in a process called OXPHOS. Glycolysis nets 2 ATP, whereas OXPHOS can yield up to 36 ATP per molecule of glucose. Other substrates, such as fatty acids, can also feed into the TCA cycle. Cpt1a regulates the entrance of long-chain fatty acids into the mitochondria, where they are cleaved to generate acetyl-CoA. Abbreviations: AMPK, adenosine monophosphate–activated protein kinase; Bcl-6, B cell CLL/lymphoma 6; Hif-1α, hypoxia-inducible factor 1 alpha; mTORC1, mechanistic target of rapamycin complex 1; PD-1, programmed cell death protein 1; ROS, reactive oxygen species; TCA, tricarboxylic acid; OXPHOS, oxidative phosphorylation; SRC, spare respiratory capacity.
Paper: Unraveling the Complex Interplay Between T Cell Metabolism and Function. Ramon I. Klein Geltink, et al. Annu Rev Immunol. 2018 Apr 26;36:461-488. PMC6323527, Figure 1
Pathway figure: Core metabolic pathways for T cell survival, activation, differentiation, and function
